Organism: Corynebacterium glutamicum ATCC 13032
Source: RegPrecise 3
Regulator type: Transcription factor
Regulation mode: activator
Size: 4 genes in 1 operons
Method: comparative genomics reconstruction; positions are relative to the first gene's start codon

Regulated operons:
- pcaH-pcaG-pcaB-pcaC. Site: AACCCCTGACCTTCGGGGTT at -137 (score 6.4). Genes: pcaH (cg2631): Protocatechuate 3,4-dioxygenase beta chain (EC 1.13.11.3); pcaG (cg2630): Protocatechuate 3,4-dioxygenase alpha chain (EC 1.13.11.3); pcaB (cg2629): 3-carboxy-cis,cis-muconate cycloisomerase (EC 5.5.1.2); pcaC (cg2628): 4-carboxymuconolactone decarboxylase (EC 4.1.1.44).

Regulon: PcaO regulon
Biological process: Protocatechuate degradation
Effector: Protocatechuate
Regulator family: LuxR
Regulator locus tag: cg2627
Regulog: PcaO - Corynebacteriaceae
